EC 2.8.3.3: malonate CoA-transferase

Reaction catalysed:
- malonate + acetyl-CoA = acetate + malonyl-CoA
Comments:
- The enzyme from Pseudomonas ovalis also catalyzes the reaction of EC 4.1.1.9.
Class: Transferases (EC 2.-.-.-) > Transferring sulfur-containing groups (EC 2.8.-.-) > CoA-transferases (EC 2.8.3.-)
Rhea reactions: malonate + acetyl-CoA = acetate + malonyl-CoA (RHEA:18817)
